Reaction: glycyl-L-glutamine (MNXM1370107) + H2O (WATER) = glycine (MNXM29) + L-glutamine (MNXM37)
Mass and charge balanced.
Compounds:
- glycyl-L-glutamine (MNXM1370107; chebi:74392), C7H13N3O4, charge 0, SMILES NC(=O)CC[C@H](NC(=O)C[NH3+])C(=O)[O-]
- H2O (WATER; mnx:WATER), H2O, charge 0, SMILES [H]O[H]
- glycine (MNXM29; chebi:57305), C2H5NO2, charge 0, SMILES [NH3+]CC(=O)[O-]
- L-glutamine (MNXM37; chebi:58359), C5H10N2O3, charge 0, SMILES NC(=O)CC[C@H]([NH3+])C(=O)[O-]

The same reaction in each source database:
- MetaCyc: glycyl-L-glutamine + H2O => glycine + L-glutamine
- Rhea: glycyl-L-glutamine + H2O = L-glutamine + glycine
- ModelSEED: H2O + Gly-Gln = Glycine + L-Glutamine
- VMH: Water + Glycyl-L-glutamine => Glycine + L-glutamine

Names: RXN0-6983.c; aminopeptidase; methionyl aminopeptidase; cytosol non-specific dipeptidase
EC numbers: 3.4.13.18 (cytosol non-specific dipeptidase)
Source identifiers: MetaCyc RXN0-6983, Rhea 37315, ModelSEED rxn12646, VMH GLYGLN1c
MetaNetX MNXR123351
